MNXR207248: reaction in the MetaNetX namespace

Reaction: hydrogencarbonate (MNXM1094693) [side 1] + S-Glutathionyl-Ethacrynic-Acid (MNXM1372797) [side 1] + sulfochenodeoxycholate (MNXM1560471) [side 2] = hydrogencarbonate (MNXM1094693) [side 2] + S-Glutathionyl-Ethacrynic-Acid (MNXM1372797) [side 2] + sulfochenodeoxycholate (MNXM1560471) [side 1]
Mass and charge balanced. Transport between compartments.

The same reaction in each source database:
- VMH r2192: Bicarbonate [cytosol] + sulfochenodeoxycholate [extracellular] + S-Glutathionyl-Ethacrynic-Acid [cytosol] => Bicarbonate [extracellular] + sulfochenodeoxycholate [cytosol] + S-Glutathionyl-Ethacrynic-Acid [extracellular]
